Reaction: H2O + Phosphatidylserine <-> Fatty acid + 2-Acyl-sn-glycero-3-phosphoserine (SABIO-RK)